zmiz2 (ZFIN:ZDB-GENE-090313-285)
Organism: Danio rerio
Type: Gene Ontology causal activity model

Annotated activities:
- zmiz2 acts causally upstream of or within dorsal/ventral pattern formation [mutant phenotype: PMID 25912688]
- zmiz2 acts causally upstream of or within mesoderm development [mutant phenotype: PMID 25912688]